APM4 (SGD:S000005423)
Organism: Saccharomyces cerevisiae S288C
Type: Gene Ontology causal activity model

Annotated activities:
- APM4 acts in intracellular protein transport [curator inference: PMID 10564262]
- APM4 has protein binding; input MID2 [physical interaction: PMID 24460703]
Other statements:
- APM4 (located in cytosol) [high throughput direct assay: PMID 26928762]
- APM4 (part of AP-2 adaptor complex) [physical interaction: PMID 10564262]